MNXR105608: Y+LAT2 Utilized transport

Reaction: L-histidine [side 1] + L-lysine [side 2] = L-histidine [side 2] + L-lysine [side 1]
Mass and charge balanced. Transport between compartments.
Compounds:
- L-histidine (MNXM1107769; chebi:57595), C6H9N3O2, charge 0, SMILES [NH3+][C@@H](CC1=CNC=N1)C(=O)[O-]
- L-lysine (MNXM1364268; chebi:32551), C6H15N2O2, charge 1, SMILES [NH3+]CCCC[C@H]([NH3+])C(=O)[O-]

The same reaction in each source database:
- BiGG r1665 (Y+LAT2 Utilized transport): L-Lysine [cytosol] + L-Histidine [extracellular] = L-Histidine [cytosol] + L-Lysine [extracellular]
- VMH r1665: L-lysine [extracellular] + L-histidine [cytosol] => L-lysine [cytosol] + L-histidine [extracellular]
